RHEA:31251: (S)-3-hydroxyisobutanoyl-CoA + H2O = (S)-3-hydroxy-2-methylpropanoate + CoA + H(+)

Left side:
- (S)-3-hydroxyisobutanoyl-CoA [(S)-3-hydroxyisobutyryl-CoA(4−)]: CHEBI:62611; formula C25H38N7O18P3S, charge -4; SMILES C[C@@H](CO)C(=O)SCCNC(=O)CCNC(=O)[C@H](O)C(C)(C)COP(=O)([O-])OP(=O)([O-])OC[C@H]1O[C@@H](n2cnc3c(N)ncnc32)[C@H](O)[C@@H]1OP(=O)([O-])[O-]
- H2O [water]: CHEBI:15377; formula H2O, charge 0; SMILES O
Right side:
- (S)-3-hydroxy-2-methylpropanoate [(S)-3-hydroxyisobutyrate]: CHEBI:62638; formula C4H7O3, charge -1; SMILES C[C@@H](CO)C(=O)[O-]
- CoA [coenzyme A(4−)]: CHEBI:57287; formula C21H32N7O16P3S, charge -4; SMILES CC(C)(COP(=O)([O-])OP(=O)([O-])OC[C@H]1O[C@@H](n2cnc3c(N)ncnc32)[C@H](O)[C@@H]1OP(=O)([O-])[O-])[C@@H](O)C(=O)NCCC(=O)NCCS
- H(+) [hydron]: CHEBI:15378; formula H, charge 1; SMILES [H+]
Reaction SMILES (left to right): C[C@@H](CO)C(=O)SCCNC(=O)CCNC(=O)[C@H](O)C(C)(C)COP(=O)([O-])OP(=O)([O-])OC[C@H]1O[C@@H](N2C=NC3=C2N=CN=C3N)[C@H](O)[C@@H]1OP(=O)([O-])[O-].[H]O[H]>>C[C@@H](CO)C(=O)[O-].CC(C)(COP(=O)([O-])OP(=O)([O-])OC[C@H]1O[C@@H](N2C=NC3=C2N=CN=C3N)[C@H](O)[C@@H]1OP(=O)([O-])[O-])[C@@H](O)C(=O)NCCC(=O)NCCS.[H+]
Status: approved, chemically balanced.
Gene Ontology function: GO:0141126 short-chain fatty acyl-CoA hydrolase activity
Cross-references: MetaCyc 3-HYDROXYISOBUTYRYL-COA-HYDROLASE-RXN; Reactome R-HSA-70881.6; KEGG R05064
Specific form of: a short-chain fatty acyl-CoA + H2O = a short-chain fatty acid + CoA + H(+) (RHEA:68180)
